Pathway figure: Pathways for the synthesis of glycerolipids and their subcellular localization
Paper: Metabolism and Regulation of Glycerolipids in the Yeast Saccharomyces cerevisiae. Susan A. Henry, et al. Genetics. 2012 Feb;190(2):317-349. PMC3276621, F2
Candidate Homo sapiens genes, from OCR of the figure and alias matching: PC, PI3, PGP, PSD2, PGS1, INS, MAG, CDS1, GPT2, DGKI, FAT1

Caption: Pathways for the synthesis of glycerolipids and their subcellular localization. Phospholipids and TAG share DAG and PA as common precursors. In the de novo synthesis of phospholipids, PA serves as the immediate precursor of CDP-DAG, precursor to PI, PG, and PS. PS is decarboxylated to form PE, which undergoes three sequential methylations resulting in PC. PA also serves as a precursor for PGP, PG, and ultimately CL, which undergoes acyl-chain remodeling to the mature lipid. Alternatively, PA is dephosphorylated, producing DAG, which serves as the precursor of PE and PC in the Kennedy pathway. DAG also serves as the precursor for TAG and can be phosphorylated, regenerating PA. The names of the enzymes that are discussed in detail in this YeastBook chapter are shown adjacent to the arrows of the metabolic conversions in which they are involved and the gene–enzyme relationships are shown in –. Lipids and intermediates are boxed, with the most abundant lipid classes boxed in boldface type. Enzyme names are indicated in boldface type. The abbreviations used are: TAG, triacylglycerols; PI, phosphatidylinositol; PA, phosphatidic acid; CDP-DAG, CDP-diacylglycerol; DAG, diacylglycerol; MAG, monoacylglycerol; Gro, glycerol; DHAP, dihydroxyacetone phosphate, PS, phosphatidylserine; PE, phosphatidylethanolamine; PG, phosphatidylglycerol; PGP phosphatidylglycerol phosphate; CL* precursor cardiolipin; MLCL, monolyso-cardiolipin; CL, mature cardiolipin; PMME, phosphatidylmonomethylethanolamine; PDME, phosphatidyl-dimethylethanolamine; PC, phosphatidylcholine; FFA, free fatty acids; Cho, choline, Etn, ethanolamine, Ins, inositol; Cho-P, choline phosphate; CDP-Cho, CDP-choline; Etn-P, ethanolamine phosphate; CDP-Etn, CDP-ethanolamine; PI 3-P, phosphatidylinositol 3-phosphate; PI 4-P, phosphatidylinositol 4-phosphate; PI 4,5-P2, phosphatidylinositol 4,5-bisphosphate; PI 3,5-P2, phosphatidylinositol 3,5-bisphosphate. Nucl, nucleus; ER, endoplasmic reticulum; Mito, mitochondria; LD, lipid droplets; G/E/V, Golgi, endosomes, vacuole; Pex, peroxisomes; Cyt, cytoplasma; PM, plasma membrane. CL* indicates a precursor of cardiolipin (CL) with saturated acyl-chain that undergoes deacylation/reacylation to mature CL. See text for details.
